A human disease entry

Genes:
* SCARF2 (scavenger receptor class F member 2)

The disease described above: Van den Ende-Gupta syndrome
KEGG disease H01886
Category: Congenital malformation

Van den Ende-Gupta syndrome (VDEGS) is a rare hereditary disorder with characteristic craniofacial and skeletal manifestations. Characteristic features of VDEGS include blepharophimosis, malar hypoplasia, narrow nasal bridge, convex nasal ridge everted lower lip, arachnodactyly, camptodactyly, slender ribs, underdeveloped glenoid fossa, and mild bowing of long bones, while growth and development are normal. The pattern of inheritance has been suggested to be autosomal recessive, but several reports have suggested it to be autosomal dominant.

Classification:
* Human diseases in ICD-11 classification > 20 Developmental anomalies > Multiple developmental anomalies or syndromes > LD26  Syndromes with limb anomalies as a major feature

Cross-references:
* ICD-11: LD26.41
* MeSH: C535909
* OMIM: 600920

References:
* van den Ende JJ et al. Marden-Walker-like syndrome without psychomotor retardation: report of a Brazilian girl born to consanguineous parents. Am J Med Genet 42:467-9 (1992) PMID:1609830
* Carr CW et al. Van den Ende-Gupta syndrome: laryngeal abnormalities in two siblings. Am J Med Genet A 143A:2706-11 (2007) doi:10.1002/ajmg.a.32007
* Ali R et al. Further delineation of the Van den Ende-Gupta syndrome. Am J Med Genet A 152A:3095-100 (2010) doi:10.1002/ajmg.a.33725
* Anastasio N et al. Mutations in SCARF2 are responsible for Van Den Ende-Gupta syndrome. Am J Hum Genet 87:553-9 (2010) doi:10.1016/j.ajhg.2010.09.005
